beta-Asarone
KEGG compound C10430
Also called: cis-Asarone; (Z)-1-(2,4,5-Trimethoxyphenyl)-1-propene

## Properties
* Formula: C12H16O3
* Exact mass: 208.1099
* Mol weight: 208.25

## Cross-references
* CAS: 5273-86-9
* PubChem: 12615
* KNApSAcK: C00002715
* NIKKAJI: J236.255D
